TCTA (T-cell leukemia translocation altered gene)
Signalling relations curated in SPIKE. Organism: Homo sapiens.

- Interacts with: SMAD4 (IP) [PMID 15231748, 16189514]